Curated chemical-gene interactions, Comparative Toxicogenomics Database
Organism: Mus musculus

The compound results in increased activity of protein:
- Aldh1a1, Aldh3a1 (PMID 21256123)

Interactions in context:
- ALDH2 gene polymorphism affects the abundance of the compound (PMID 15900217)
- ALDH2 protein affects the abundance of the compound (PMID 15900217)
- ALDH2 protein binds to the compound (PMID 15900217)
- the compound promotes the reaction [SIRT1 protein results in decreased acetylation of ATP6V1E1 protein] (PMID 39695235)
- the compound inhibits the reaction [Acetaminophen results in decreased expression of BCL2L1 protein] (PMID 11461765)
- BMAL1 gene mutant form results in decreased oxidation of the compound (PMID 27056296)
- the compound inhibits the reaction [Antimycin A results in increased cleavage of CASP3 protein] (PMID 24040102)
- the compound inhibits the reaction [Doxorubicin results in increased activity of CASP3 protein] (PMID 24491677)
- the compound inhibits the reaction [Hydrogen Peroxide results in increased cleavage of CASP3 protein] (PMID 24040102)
- [the compound results in increased abundance of Reactive Oxygen Species] which results in increased expression of CSF2 protein (PMID 11752025)
- ERCC6 gene mutant form results in decreased abundance of the compound (PMID 25440059)
- nicotinamide-beta-riboside inhibits the reaction [ERCC6 gene mutant form results in decreased abundance of the compound] (PMID 25440059)
- the compound inhibits the reaction [Doxorubicin results in decreased activity of GSR protein] (PMID 24491677)
- IDH2 protein mutant form results in increased abundance of the compound (PMID 27469509)
- IDH2 protein mutant form results in increased abundance of the compound metabolite (PMID 27469509)
- Triazines inhibits the reaction [IDH2 protein mutant form results in increased abundance of the compound] (PMID 27469509)
- Triazines inhibits the reaction [IDH2 protein mutant form results in increased abundance of the compound metabolite] (PMID 27469509)
- [[MIR34A mRNA binds to NAMPT 3' UTR] which results in decreased expression of NAMPT mRNA] which results in decreased abundance of the compound (PMID 23834033)
- MIR34A mRNA inhibits the reaction [NAMPT protein results in increased chemical synthesis of the compound] (PMID 23834033)
- MIR34A mRNA results in decreased abundance of the compound (PMID 23834033)
- [MIR34A mRNA results in decreased abundance of the compound] which results in decreased activity of SIRT1 protein (PMID 23834033)
- NAMPT protein affects the reaction [MIR34A mRNA results in decreased abundance of the compound] (PMID 23834033)
- Nicotinamide Mononucleotide inhibits the reaction [MIR34A mRNA inhibits the reaction [NAMPT protein results in increased chemical synthesis of the compound]] (PMID 23834033)
- Nicotinamide Mononucleotide inhibits the reaction [MIR34A mRNA results in decreased abundance of the compound] (PMID 23834033)
- Resveratrol inhibits the reaction [MIR34A mRNA inhibits the reaction [NAMPT protein results in increased chemical synthesis of the compound]] (PMID 23834033)
- Resveratrol inhibits the reaction [MIR34A mRNA results in decreased abundance of the compound] (PMID 23834033)
- [Acetaminophen results in decreased expression of NAMPT protein] which results in decreased abundance of the compound (PMID 33949241)
- [N-(4-(1-benzoylpiperidin-4-yl)butyl)-3-(pyridin-3-yl)acrylamide results in decreased activity of NAMPT protein] which results in decreased abundance of the compound (PMID 23834033)
- Niacinamide inhibits the reaction [[Acetaminophen results in decreased expression of NAMPT protein] which results in decreased abundance of the compound] (PMID 33949241)
- NDUFS4 protein affects the abundance of the compound (PMID 21383081)
- benzamide inhibits the reaction [[Hydrogen Peroxide results in increased activity of PARP1 protein] which results in decreased abundance of the compound] (PMID 11593040)
- benzamide inhibits the reaction [[Methylnitronitrosoguanidine results in increased activity of PARP1 protein] which results in decreased abundance of the compound] (PMID 11593040)
- [Hydrogen Peroxide results in increased activity of PARP1 protein] which results in decreased abundance of the compound (PMID 11593040)
- Hydrolyzable Tannins inhibits the reaction [[Hydrogen Peroxide results in increased activity of PARP1 protein] which results in decreased abundance of the compound] (PMID 11593040)
- Hydrolyzable Tannins inhibits the reaction [[Methylnitronitrosoguanidine results in increased activity of PARP1 protein] which results in decreased abundance of the compound] (PMID 11593040)
- [Methylnitronitrosoguanidine results in increased activity of PARP1 protein] which results in decreased abundance of the compound (PMID 11593040)
- PPT1 gene mutant form affects the abundance of the compound (PMID 21224254)
- TALDO1 gene mutant form results in decreased abundance of the compound (PMID 19436114)
- the compound promotes the reaction [Acetaminophen results in decreased expression of TRP53 protein] (PMID 11461765)
- XRCC1 gene mutant form results in decreased reduction of the compound (PMID 30998386)

Effects on cell and tissue processes:
- [the compound co-treated with NADP deficiency] inhibits the reaction [Phenytoin results in increased androgen metabolic process], in Brain, Microsomes (PMID 19226368)
- [the compound co-treated with NADP deficiency] inhibits the reaction [[Phenytoin results in increased androgen metabolic process] which results in increased abundance of Hydroxytestosterones], in Brain, Microsomes (PMID 19226368)
- [the compound co-treated with NADP deficiency] inhibits the reaction [[Phenytoin results in increased androgen metabolic process] which results in increased hydroxylation of Testosterone], in Brain, Microsomes (PMID 19226368)
- the compound inhibits the reaction [Antimycin A results in increased apoptotic process], in Myoblasts, Cell Line (PMID 24040102)
- the compound inhibits the reaction [Hydrogen Peroxide results in increased apoptotic process], in Myoblasts, Cell Line (PMID 24040102)
- [perfluorooctane sulfonic acid results in decreased cell redox homeostasis] which results in increased reduction of the compound, in Liver (PMID 31926186)
- the compound results in increased double-strand break repair, in Liver (PMID 24491677)
- [Resveratrol results in increased oxidation of the compound] which affects fatty acid oxidation, in Liver (PMID 24178296)
- SIRT3 protein affects the reaction [[Resveratrol results in increased oxidation of the compound] which affects fatty acid oxidation], in Liver (PMID 24178296)
- the compound inhibits the reaction [Doxorubicin results in decreased glutathione biosynthetic process], in Liver (PMID 24491677)
- the compound promotes the reaction [SIRT1 protein results in decreased histone H3-K9 deacetylation], in Embryo, Mammalian, Fibroblasts (PMID 39695235)
- [dicholesteroyl diselenide results in decreased lactate dehydrogenase activity] which results in decreased reduction of the compound, in Liver (PMID 20583318)
- [diphenyldiselenide results in decreased lactate dehydrogenase activity] which results in decreased reduction of the compound, in Liver (PMID 20583318)
- [diphenyldiselenide results in decreased lactate dehydrogenase activity] which results in decreased reduction of the compound, in Kidney (PMID 20583318)
- the compound affects the reaction [Anthracyclines results in increased membrane lipid catabolic process], in Liver, Microsomes (PMID 6411900)
- [Hydrogen Peroxide results in decreased the compound biosynthetic process] which results in decreased abundance of the compound, in Myoblasts, Cell Line, Transformed (PMID 26218895)
- N-(oxo-5,6-dihydrophenanthridin-2-yl)-N,N-dimethylacetamide hydrochloride inhibits the reaction [[Hydrogen Peroxide results in decreased the compound biosynthetic process] which results in decreased abundance of the compound], in Myoblasts, Cell Line, Transformed (PMID 26218895)
- [Acetaminophen affects the compound metabolic process] which results in decreased abundance of the compound, in Liver (PMID 33949241)
- [ATP6V1E1 protein mutant form affects the compound metabolic process] which results in increased abundance of the compound, in Muscles (PMID 39695235)
- [bisphenol F affects the compound metabolic process] which results in decreased abundance of the compound, in Prefrontal Cortex (PMID 38266696)
- [bisphenol F affects the compound metabolic process] which results in decreased abundance of the compound, in Hippocampus (PMID 38266696)
- [Carbon Tetrachloride affects the compound metabolic process] which results in decreased abundance of the compound, in Liver (PMID 34752167)
- [Cisplatin affects the compound metabolic process] which results in decreased abundance of the compound, in Cochlea (PMID 34089817)
- [Diquat affects the compound metabolic process] which results in decreased abundance of the compound, in Kidney (PMID 36851058)
- [Lithocholic Acid affects the compound metabolic process] which results in increased abundance of the compound, in Muscles (PMID 39695227)
- [Lithocholic Acid affects the compound metabolic process] which results in increased abundance of the compound, in Embryo, Mammalian, Fibroblasts (PMID 39695235)
- [NAMPT protein affects the compound metabolic process] which results in increased abundance of the compound, in Liver (PMID 34752167)
- NAMPT protein inhibits the reaction [[Carbon Tetrachloride affects the compound metabolic process] which results in decreased abundance of the compound], in Liver (PMID 34752167)
- Niacinamide inhibits the reaction [[Acetaminophen affects the compound metabolic process] which results in decreased abundance of the compound], in Liver (PMID 33949241)
- Nicotinamide Mononucleotide inhibits the reaction [[Carbon Tetrachloride affects the compound metabolic process] which results in decreased abundance of the compound], in Liver (PMID 34752167)
- Nicotinamide Mononucleotide inhibits the reaction [[Cisplatin affects the compound metabolic process] which results in decreased abundance of the compound], in Cochlea (PMID 34089817)
- Nicotinamide Mononucleotide inhibits the reaction [[Zearalenone affects the compound metabolic process] which results in decreased abundance of the compound], in Uterus (PMID 38159578)
- Tryptophan inhibits the reaction [[Cisplatin affects the compound metabolic process] which results in decreased abundance of the compound], in Cochlea (PMID 34089817)
- [Zearalenone affects the compound metabolic process] which results in decreased abundance of the compound, in Uterus (PMID 38159578)
- the compound inhibits the reaction [N-(oxo-5,6-dihydrophenanthridin-2-yl)-N,N-dimethylacetamide hydrochloride inhibits the reaction [Bleomycin results in increased positive regulation of the compound+ ADP-ribosyltransferase activity]], in Lung, Microvessels, Endothelial Cells, Cells, Cultured (PMID 12006805)
- the compound inhibits the reaction [N-(oxo-5,6-dihydrophenanthridin-2-yl)-N,N-dimethylacetamide hydrochloride inhibits the reaction [[Bleomycin results in increased positive regulation of the compound+ ADP-ribosyltransferase activity] which results in increased abundance of Poly Adenosine Diphosphate Ribose]], in Macrophages, Cell Line, Tumor (PMID 12006805)
- 2-(4-morpholinyl)-8-phenyl-4H-1-benzopyran-4-one inhibits the reaction [puerarin inhibits the reaction [[[Dietary Fats co-treated with Dietary Sucrose] results in increased positive regulation of the compound metabolic process] which results in decreased abundance of the compound]], in Liver (PMID 31273855)
- [acipimox results in increased positive regulation of the compound metabolic process] which results in increased abundance of the compound, in Muscle, Skeletal, Myoblasts, Cell Line (PMID 25352640)
- [[Dietary Fats co-treated with Dietary Sucrose] results in increased positive regulation of the compound metabolic process] which results in decreased abundance of the compound, in Liver (PMID 31273855)
- endotoxin, Escherichia coli inhibits the reaction [[Hydrogen Peroxide results in increased positive regulation of the compound metabolic process] which results in decreased abundance of the compound], in Bone Marrow, Macrophages (PMID 30502458)
- [Ethanol results in increased positive regulation of the compound metabolic process] which results in decreased abundance of the compound, in Liver (PMID 29317476)
- [Hydrogen Peroxide results in increased positive regulation of the compound metabolic process] which results in decreased abundance of the compound, in Bone Marrow, Macrophages (PMID 30502458)
- N-(oxo-5,6-dihydrophenanthridin-2-yl)-N,N-dimethylacetamide hydrochloride inhibits the reaction [[[Dietary Fats co-treated with Dietary Sucrose] results in increased positive regulation of the compound metabolic process] which results in decreased abundance of the compound], in Liver (PMID 31273855)
- N-(oxo-5,6-dihydrophenanthridin-2-yl)-N,N-dimethylacetamide hydrochloride inhibits the reaction [[Ethanol results in increased positive regulation of the compound metabolic process] which results in decreased abundance of the compound], in Liver (PMID 29317476)
- PARP1 gene mutant form inhibits the reaction [[Hydrogen Peroxide results in increased positive regulation of the compound metabolic process] which results in decreased abundance of the compound], in Bone Marrow, Macrophages (PMID 30502458)
- puerarin inhibits the reaction [[[Dietary Fats co-treated with Dietary Sucrose] results in increased positive regulation of the compound metabolic process] which results in decreased abundance of the compound], in Liver (PMID 31273855)
- rucaparib inhibits the reaction [[Ethanol results in increased positive regulation of the compound metabolic process] which results in decreased abundance of the compound], in Liver (PMID 29317476)
- [Glucose affects purine nucleotide metabolic process] which results in increased abundance of the compound, in Islets of Langerhans (PMID 40638403)
- [[Glucose co-treated with imeglimin] affects purine nucleotide metabolic process] which results in increased abundance of the compound, in Islets of Langerhans (PMID 40638403)
- [imeglimin affects purine nucleotide metabolic process] which results in decreased abundance of the compound, in 3T3-L1 Cells, Adipocytes (PMID 38768776)
- [Methylphenazonium Methosulfate co-treated with the compound] affects reactive oxygen species metabolic process, in Brain, Synaptosomes (PMID 36104498)
- [[Methylphenazonium Methosulfate co-treated with the compound] affects reactive oxygen species metabolic process] which results in increased abundance of Reactive Oxygen Species, in Brain, Synaptosomes (PMID 36104498)
- the compound inhibits the reaction [Antimycin A results in increased reactive oxygen species metabolic process], in Myoblasts, Cell Line (PMID 24040102)
- the compound inhibits the reaction [Hydrogen Peroxide results in increased reactive oxygen species metabolic process], in Myoblasts, Cell Line (PMID 24040102)
- AKT1 protein inhibits the reaction [[Thapsigargin affects regulation of mitochondrial membrane permeability involved in apoptotic process] which results in decreased abundance of the compound], in Heart, Mitochondria (PMID 39477182)
- [Thapsigargin affects regulation of mitochondrial membrane permeability involved in apoptotic process] which results in decreased abundance of the compound, in Heart, Mitochondria (PMID 39477182)
- [Resveratrol results in increased oxidation of the compound] which affects tricarboxylic acid cycle, in Liver (PMID 24178296)
- SIRT3 protein affects the reaction [[Resveratrol results in increased oxidation of the compound] which affects tricarboxylic acid cycle], in Liver (PMID 24178296)
- [furan affects xenobiotic metabolic process] which results in decreased abundance of the compound, in Liver (PMID 32251705)
- the compound inhibits the reaction [Phenytoin results in increased xenobiotic metabolic process], in Liver (PMID 19903449)
- the compound inhibits the reaction [[Phenytoin results in increased xenobiotic metabolic process] which results in decreased alkylation of benzyloxyresorufin], in Liver (PMID 19903449)
- rhodioloside inhibits the reaction [[furan affects xenobiotic metabolic process] which results in decreased abundance of the compound], in Liver (PMID 32251705)

Compound: NAD (MeSH D009243)
